# tRNA (guanine(37)-N1)-methyltransferase (gene TRMT5, UniProt Q32P41, HMDBP09049, locus 14q23.1); also called M1G-methyltransferase, TRM5, tRNA [GM37] methyltransferase, tRNA methyltransferase 5, tRNA methyltransferase 5 homolog

Organism: Homo sapiens
EC: 2.1.1.228
Location: Cytoplasm (Probable)
General function: Involved in tRNA (guanine-N1-)-methyltransferase activity
Specific function: Specifically methylates the N1 position of guanosine-37 in various cytoplasmic and mitochondrial tRNAs. Methylation is not dependent on the nature of the nucleoside 5' of the target nucleoside. This is the first step in the biosynthesis of wybutosine (yW), a modified base adjacent to the anticodon of tRNAs and required for accurate decoding.
Domains: Met_10 (PF02475)

## Reactions
S-Adenosylmethionine + guanine(37) in tRNA = S-Adenosylhomocysteine + N(1)-methylguanine(37) in tRNA (experimental data)

## Associated metabolites
S-Adenosylmethionine; S-Adenosylhomocysteine

## Gene Ontology
Cellular component: mitochondrial matrix; nucleus
Molecular function: tRNA (guanine(37)-N(1))-methyltransferase activity

## References
PMID 15489334, PMID 19608861, PMID 12508121, PMID 10718198, PMID 15248782